Biosynthesis of theonellamide in Candidatus Entotheonella serta

Organism: Candidatus Entotheonella serta (NCBI taxon 1652106)
Biosynthetic class: NRPS, Type I; PKS
Locus: MG844357.1
Annotation: completeness unknown, quality questionable.

Compounds
- theonellamide: C76H99BrN16O28, 1762.5998 Da; SMILES C[C@H]([C@H]1C(=O)NC[C@@H](C(=O)N[C@@H](C[C@H](CC(=O)N[C@H]2CC3=CN(C[C@H](C(=O)N[C@H](C(=O)N[C@H](C(=O)N1)[C@H](C(=O)N)O)CC(=O)N)NC(=O)[C@@H](NC(=O)C[C@H](NC(=O)[C@@H](NC(=O)[C@@H](NC(=O)[C@@H](NC2=O)[C@H](C)O)CO)CC4=CC=CC=C4)[C@H](/C=C(\C)/C=C/C5=CC=CC=C5)O)CO)C=[N+]3[C@H]6[C@@H]([C@H]([C@H]([C@H](O6)CO)O)O)O)O)C(=O)[O-])O)C7=CC=C(C=C7)Br

Genes, in cluster order
- tnaA (AVI26388.1; 2729 aa, + strand): polyketide synthase. predicted role: biosynthetic; domain order PKS_AT - ACP - PKS_KS(Hybrid-KS) - PKS_AT - PKS_DH - cMT - PKS_KR - PKS_PP
- tnaB (AVI26389.1; 1852 aa, + strand): polyketide synthase. predicted role: biosynthetic; domain order PKS_KS(Hybrid-KS) - PKS_AT - PKS_DH2 - PKS_KR - PKS_PP
- tnaC (AVI26390.1; 4817 aa, + strand): polyketide synthase / nonribosomal peptide synthase hybrid. predicted role: biosynthetic; domain order PKS_KS(Hybrid-KS) - PKS_AT - PP-binding - Aminotran_3 - Condensation_LCL - PCP - Condensation_LCL - AMP-binding - PCP - Condensation_DCL - AMP-binding - PCP - Condensation_LCL
- tnaD (AVI26391.1; 354 aa, + strand): putative dioxygenase. predicted role: biosynthetic, additional; domain order TauD
- tnaE (AVI26392.1; 1802 aa, + strand): putative nonribosomal peptide synthase. predicted role: biosynthetic; domain order Condensation_LCL - AMP-binding - PCP - Condensation_LCL - PCP
- tnaF (AVI26393.1; 4027 aa, + strand): nonribosomal peptide synthase. predicted role: biosynthetic; domain order Condensation_LCL - Condensation_LCL - AMP-binding - PCP - Condensation_LCL - AMP-binding - PCP - Condensation_LCL - AMP-binding - PCP - Thioesterase
- tnaG (AVI26394.1; 339 aa, + strand): putative monooxygenase. predicted role: biosynthetic, additional
- tnaE_rename1 (AVI26395.1; 835 aa, + strand): nonribosomal peptide synthase-like protein. predicted role: regulatory
- tnaI (AVI26396.1; 441 aa, + strand): glycosyltransferase. predicted role: biosynthetic, additional; domains Glyco_tran_28_C
- AVI26397.1 (207 aa, - strand): DUF2063-containing hypothetical protein. predicted role: biosynthetic; domains DUF692
- AVI26398.1 (45 aa, - strand): hypothetical protein
- AVI26399.1 (106 aa, + strand): putative dehydrogenase
- AVI26400.1 (187 aa, - strand): transport protein
- AVI26401.1 (151 aa, - strand): transport protein

Assembly line
Modules named Unk have no recorded position, so they may be out of order or listed twice.
Module Unk01 on tnaC (NRPS type1): adenylation selecting serine [Structure-based inference; Sequence-based prediction]
Module Unk02 on tnaC (NRPS type1): adenylation selecting asparagine [Structure-based inference; Sequence-based prediction]
Module Unk03 on tnaF (NRPS type1): adenylation selecting threonine [Structure-based inference; Sequence-based prediction]
Module Unk04 on tnaF (NRPS type1): adenylation selecting serine [Structure-based inference; Sequence-based prediction]
Module Unk05 on tnaF (NRPS type1): adenylation selecting phenylalanine [Structure-based inference; Sequence-based prediction]

References: PMID 29439203